Regulation of TLS in replication-associated ICL repair
Regulation of DNA cross-link repair by the Fanconi anemia/BRCA pathway. Hyungjin Kim, et al. Genes Dev. 2012 Jul 1;26(13):1393-1408. PMC3403008, F3

Regulation of TLS in replication-associated ICL repair. The FA core complex not only regulates the incision step by monoubiquitinating FANCD2, but also contributes to the recruitment of a TLS polymerase REV1 to the lesion, thus promoting bypass of the ICL intermediate. FAAP20 is an important factor in both steps, as it stabilizes FANCA (therefore keeping the integrity of the FA core complex) and interacts with monoubiquitinated REV1 via its UBZ4 domain to promote stable association of the PCNA/REV1 DNA damage bypass complex at the stalled replication fork. REV1 controls the polymerase switching of TLS polymerases to restore the leading strand synthesis mediated by Pol ζ. It is not clear whether RAD18-dependent PCNA monoubiquitination is a prerequisite for the REV1 recruitment to the ICL region. In contrast, PCNA-Ub enhances the recruitment of UBZ4-containing SNM1A to the ICL site. The 5′–3′ exonuclease activity of SNM1A trims the unhooked intermediate to generate a favorable substrate for TLS ().

Candidate Homo sapiens genes, from OCR of the figure and alias matching: FAN1, FAAP20, REV1, PCNA, RAD18
